pramipexole
Type: synthetic organic, approved drug

Targets:
D2 receptor [DRD2] (agonist, full agonist; pKi 5.1-7.4; human; PMID 7756621, 7664822)
D3 receptor [DRD3] (agonist, full agonist; pKi 8.4-8.7; human; PMID 7756621, 7664822)